RNF149: innate immunity interactions
Curated in InnateDB. Organism: Homo sapiens.

RNF149 interacts with ELAVL1 (physical association; RNF149 rna). anti bait coimmunoprecipitation, epithelial cell, cervical cancer cell line, PMID 19322201